Glycerolipid metabolism (pathway)

ModelSEED model template for fungi. Each reaction is followed by the functional roles that bring it into a model.

NAD + Glycerol <=> NADH + H+ + D-Glyceraldehyde (rxn00763; conditional)
  requires: Alcohol dehydrogenase (EC 1.1.1.1) OR aldehyde reductase (EC 1.1.1.21) OR glycerol dehydrogenase (NADP+) (EC 1.1.1.72)
ATP + Glycerol => ADP + H+ + Glycerol-3-phosphate (rxn00615; conditional)
  requires: Glycerol kinase (EC 2.7.1.30)
H2O + Glycerol-3-phosphate <=> Phosphate + Glycerol (rxn00610; conditional)
NAD + Glycerol <=> NADH + H+ + Glycerone (rxn00762; conditional)
  requires: Glycerol dehydrogenase (EC 1.1.1.6) OR glycerol dehydrogenase (EC 1.1.1.6)
NADP + Glycerol <=> NADPH + H+ + Glycerone (rxn00764; conditional)
  requires: glycerol 2-dehydrogenase (NADP+) (EC 1.1.1.156)
NADP + Glycerol <=> NADPH + H+ + D-Glyceraldehyde (rxn00765; conditional)
  requires: alcohol dehydrogenase (NADP+) (EC 1.1.1.2) OR aldehyde reductase (EC 1.1.1.21) OR glycerol dehydrogenase (NADP+) (EC 1.1.1.72)
Glycerol => H2O + 3-Hydroxypropanal (rxn00768; conditional)
  requires: Glycerol dehydratase medium subunit (EC 4.2.1.30) OR Glycerol dehydratase large subunit (EC 4.2.1.30) OR Glycerol dehydratase small subunit (EC 4.2.1.30)
NAD + 1,3-Propanediol <=> NADH + H+ + 3-Hydroxypropanal (rxn02235; conditional)
  requires: 1,3-propanediol dehydrogenase (EC 1.1.1.202)
H2O + Glyceride <=> Carboxylic acid + Glycerol (rxn00983; conditional)
H2O + NAD + D-Glyceraldehyde => NADH + 2 H+ + Glycerate (rxn01286; conditional)
  requires: Aldehyde dehydrogenase (EC 1.2.1.3)
ATP + H+ + Glyceride <=> ADP + 1-Acyl-sn-glycerol 3-phosphate (rxn01992; conditional)
  requires: acylglycerol kinase (EC 2.7.1.94)
UDP-glucose + Glcbeta1->3acyl2Gro <=> UDP + H+ + Diglucosyl-diacylglycerol (rxn06671; conditional)
CMP-N-acetylneuraminate + MGDG <=> CMP + H+ + 1,2-Diacyl-3-[3-(alpha-D-N-acetylneuraminyl)-beta-D-galactosyl]-sn- glycerol (rxn06388; conditional)
UDP-galactose + MGDG <=> UDP + H+ + DGDG (rxn06700; conditional)
H2O + DGDG <=> Galactose + MGDG (rxn11609; conditional)
2 MGDG <=> Galbeta1->3acyl1Gro + acyl1->6Galbeta1->3acyl2Gro (rxn06704; conditional)